marco (ZFIN:ZDB-GENE-120514-2)
GO-CAM causal activity model. Organism: Danio rerio.

Annotated activities:
- marco acts causally upstream of or within phagocytosis [PMID 25086293]
- marco acts causally upstream of or within defense response to bacterium [PMID 25086293]